Type: protein
Organism: Homo sapiens

Curated causal relations that act on it:
- RIMS1 (Regulating synaptic membrane exocytosis protein 1) up-regulates the activity of [this protein] by relocalization.
  Evidence (PMID 31679900; Homo sapiens, neuron): N-terminal interactions of RIMs with RAB3 and MUNC13 regulate DCV fusion. Through N-terminal interactions, RIMs position MUNC13 and recruit DCVs via RAB3, which is located on the vesicle
- RIMS2 (Regulating synaptic membrane exocytosis protein 2) up-regulates the activity of [this protein] by relocalization.
  Evidence (PMID 31679900; Homo sapiens, neuron): N-terminal interactions of RIMs with RAB3 and MUNC13 regulate DCV fusion. Through N-terminal interactions, RIMs position MUNC13 and recruit DCVs via RAB3, which is located on the vesicle
- RIMS3 (Regulating synaptic membrane exocytosis protein 3) up-regulates the activity of [this protein] by relocalization.
  Evidence (PMID 31679900; Homo sapiens, neuron): N-terminal interactions of RIMs with RAB3 and MUNC13 regulate DCV fusion. Through N-terminal interactions, RIMs position MUNC13 and recruit DCVs via RAB3, which is located on the vesicle

Regulated entity: RAB3C
Identifier: Q96E17
Protein name: Ras-related protein Rab-3C